A KEGG ortholog group

Diseases
- Frontotemporal dementia and amyotrophic lateral sclerosis (H02342)

Functional classification
- KEGG Orthology (KO) > Brite Hierarchies > Protein families: genetic information processing > Ubiquitin system
- KEGG Orthology (KO) > Brite Hierarchies > Protein families: genetic information processing > Chromosome and associated proteins
- Ubiquitin system > Ubiquitin ligases (E3) > Multi subunit type E3 > SCF complex > Target recognizing subunit (F-box)
- Chromosome and associated proteins > Eukaryotic type > Centrosome formation proteins > Centriole proteins

This ortholog is F-box protein 1 (cyclin F).
KEGG ortholog K10289
Symbol: CCNF, FBXO1

Genes in model organisms
- Homo sapiens (human): CCNF
- Mus musculus (house mouse): Ccnf
- Rattus norvegicus (rat): Ccnf
- Danio rerio (zebrafish): ccnf

References
- D'Angiolella V et al. SCF(Cyclin F) controls centrosome homeostasis and mitotic fidelity through CP110 degradation. Nature 466:138-42 (2010) PMID:20596027
